Pathway: CMP-3-deoxy-D-manno-octulosonate biosynthesis
Organism: Rhizobium rhizogenes (strain K84 / ATCC BAA-868) (Agrobacterium radiobacter)

Class: Nucleotide-sugar biosynthesis

Sub-pathway: CMP-3-deoxy-D-manno-octulosonate from 3-deoxy-D-manno-octulosonate and CTP
Step 1 of 1: 3-deoxy-manno-octulosonate cytidylyltransferase, gene kdsB (Arad_0195), UniProt B9JGV0, EC 2.7.7.38
  3-deoxy-alpha-D-manno-oct-2-ulosonate + CTP = CMP-3-deoxy-beta-D-manno-octulosonate + diphosphate [RHEA:23448]
  Location: Cytoplasm
  Evidence for the pathway: by sequence model
